Pathway: L-lysine biosynthesis via DAP pathway
Organism: Ehrlichia ruminantium (strain Welgevonden)

Class: Amino-acid biosynthesis

Sub-pathway: (S)-tetrahydrodipicolinate from L-aspartate
Step 4 of 4: 4-hydroxy-tetrahydrodipicolinate reductase, gene dapB (Erum5770), UniProt Q5HAV4, EC 1.17.1.8
  (S)-2,3,4,5-tetrahydrodipicolinate + NAD(+) + H2O = (2S,4S)-4-hydroxy-2,3,4,5-tetrahydrodipicolinate + NADH + H(+) [RHEA:35323]
  (S)-2,3,4,5-tetrahydrodipicolinate + NADP(+) + H2O = (2S,4S)-4-hydroxy-2,3,4,5-tetrahydrodipicolinate + NADPH + H(+) [RHEA:35331]
  Location: Cytoplasm
  Function: Catalyzes the conversion of 4-hydroxy-tetrahydrodipicolinate (HTPA) to tetrahydrodipicolinate.
  Evidence for the pathway: by sequence model

Sub-pathway: LL-2,6-diaminopimelate from (S)-tetrahydrodipicolinate (succinylase route)
Step 3 of 3: Succinyl-diaminopimelate desuccinylase, gene dapE (Erum0940), UniProt Q5HC82, EC 3.5.1.18
  N-succinyl-(2S,6S)-2,6-diaminopimelate + H2O = (2S,6S)-2,6-diaminopimelate + succinate [RHEA:22608]
  Cofactors: Zn(2+), Co(2+)
  Evidence for the pathway: by sequence model
